MNXR145620: inositol-phosphate phosphatase

Reaction: 1D-myo-inositol 4-phosphate (MNXM2063) + H2O (WATER) = inositol (MNXM727692) + phosphate (MNXM9)
Mass and charge balanced.
EC numbers: 3.1.3.25 (inositol-phosphate phosphatase)

The same reaction in each source database:
- SABIO-RK 1423: H2O + myo-Inositol 4-phosphate = Phosphate + myo-Inositol
